lmx1ba (ZFIN:ZDB-GENE-050114-3)
Organism: Danio rerio
Type: Gene Ontology causal activity model

Annotated activities:
- lmx1ba acts causally upstream of or within pronephric glomerulus morphogenesis [genetic interaction: PMID 23990680]
- lmx1ba acts causally upstream of or within midbrain-hindbrain boundary development [genetic interaction: PMID 15944182]
- lmx1ba acts causally upstream of or within retina development in camera-type eye [genetic interaction: PMID 19500562]
- lmx1ba acts causally upstream of or within closure of optic fissure [genetic interaction: PMID 19500562]
- lmx1ba acts causally upstream of or within hindbrain development [mutant phenotype: PMID 18191121]
- lmx1ba acts causally upstream of or within optic cup morphogenesis involved in camera-type eye development [genetic interaction: PMID 19500562]
- lmx1ba acts causally upstream of or within glutamatergic neuron differentiation [mutant phenotype: PMID 27553035]
- lmx1ba acts causally upstream of or within fourth ventricle development [mutant phenotype: PMID 18191121]